Reaction: propanoyl-CoA + formate = 2-oxobutanoate + CoA
Mass and charge balanced.
Compounds:
- propanoyl-CoA (MNXM1364266; chebi:57392), C24H36N7O17P3S, charge -4, SMILES CCC(=O)SCCNC(=O)CCNC(=O)[C@H](O)C(C)(C)COP(=O)([O-])OP(=O)([O-])OC[C@H]1O[C@@H](N2C=NC3=C2N=CN=C3N)[C@H](O)[C@@H]1OP(=O)([O-])[O-]
- formate (MNXM39; chebi:15740), CHO2, charge -1, SMILES [H]C(=O)[O-]
- 2-oxobutanoate (MNXM159; chebi:16763), C4H5O3, charge -1, SMILES CCC(=O)C(=O)[O-]
- CoA (MNXM727276; chebi:57287), C21H32N7O16P3S, charge -4, SMILES CC(C)(COP(=O)([O-])OP(=O)([O-])OC[C@H]1O[C@@H](N2C=NC3=C2N=CN=C3N)[C@H](O)[C@@H]1OP(=O)([O-])[O-])[C@@H](O)C(=O)NCCC(=O)NCCS

The same reaction in each source database:
- BiGG: Formate + Propanoyl-CoA = 2-Oxobutanoate + Coenzyme A
- KEGG: 2-Oxobutanoate + CoA <=> Propanoyl-CoA + Formate
- MetaCyc: propanoyl-CoA + formate <=> coenzyme A + 2-oxobutanoate
- Rhea: 2-oxobutanoate + CoA = propanoyl-CoA + formate
- ModelSEED: CoA + 2-Oxobutyrate = Formate + Propionyl-CoA
- VMH: 2-Oxobutanoate + Coenzyme A => Propanoyl-CoA + Formate

Names: 2-Oxobutanoate formate lyase; Propanoyl-CoA:formate C-propanoyltransferase, chloroplast; Propanoyl-CoA:formate C-propanoyltransferase, mitochondria; propanoyl-CoA:formate C-propanoyltransferase; 2-ketobutyrate formate-lyase; R06987; acetyl-CoA:formate C-acetyltransferase; formate C-acetyltransferase; formate acetyltransferase; keto-acid formate acetyltransferase; pyruvate formate-lyase; KETOBUTFORMLY-RXN.m; propanoyl-CoA:formate C-propanoyltransferase, chloroplast; R_PCFPTh
EC numbers: 2.3.1; 2.3.1.-; 2.3.1.54 (formate C-acetyltransferase)
Source identifiers: BiGG OBTFL, BiGG PCFPTh, BiGG PCFPTm, KEGG R06987, MetaCyc KETOBUTFORMLY-RXN, Rhea 28054, ModelSEED rxn04794, ModelSEED rxn27959, ModelSEED rxn35425, VMH OBTFL
MetaNetX MNXR188559
